Adenosylcobalamin biosynthesis in Pseudomonas fluorescens

Class: Cofactor biosynthesis

Sub-pathway: precorrin-2 from uroporphyrinogen III
Step 1 of 1: Uroporphyrinogen-III C-methyltransferase, gene cobA, UniProt P37725, EC 2.1.1.107
  uroporphyrinogen III + 2 S-adenosyl-L-methionine => precorrin-2 + 2 S-adenosyl-L-homocysteine + H(+) [RHEA:32459]
  Function: Catalyzes the two successive C-2 and C-7 methylation reactions involved in the conversion of uroporphyrinogen III to precorrin-2 via the intermediate formation of precorrin-1. It is a step in the biosynthesis of both cobalamin (vitamin B12) and siroheme.
  Evidence for the pathway: by similarity
